Regulon: SoxR regulon
Species: Oceanicola granulosus HTCC2516
Database: RegPrecise 3
Biological process: Superoxide stress response
Effector: Paraquat
Regulator family: MerR
Regulator locus tag: OG2516_02024
Regulog: SoxR - Rhodobacterales
Regulator type: Transcription factor
Regulation mode: activator (repressor)
Size: 2 genes in 2 operons
Method: comparative genomics reconstruction; positions are relative to the first gene's start codon

Regulated operons:
- soxR. Site: TTCTCAAGTTAACTTCAGAT at -36 (score 6.2). Genes: soxR (OG2516_02024): Redox-sensitive transcriptional activator, MerR family.
- PF00903. Site: ATCTGAAGTTAACTTGAGAA at -73 (score 6.2). Genes: PF00903 (OG2516_02029): Glyoxalase/bleomycin resistance protein/dioxygenase.
